Reaction: glycyl-L-leucine (MNXM126241) + L-tryptophan (MNXM741553) = Tryptophanyl-Glycyl-Leucine (MNXM744934) + H2O (WATER)
Mass and charge balanced.
Compounds:
- glycyl-L-leucine (MNXM126241; chebi:143163), C8H16N2O3, charge 0, SMILES CC(C)C[C@H](NC(=O)C[NH3+])C(=O)[O-]
- L-tryptophan (MNXM741553; chebi:57912), C11H12N2O2, charge 0, SMILES [NH3+][C@@H](CC1=CNC2=C1C=CC=C2)C(=O)[O-]
- Tryptophanyl-Glycyl-Leucine (MNXM744934; biggM:trpglyleu), C19H26N4O4, charge 0, SMILES CC(C)C[C@@H](NC(=O)CNC(=O)[C@H](N)CC1=CNC2=C1C=CC=C2)C(=O)O
- H2O (WATER; mnx:WATER), H2O, charge 0, SMILES [H]O[H]

The same reaction in each source database:
- BiGG: H2O H2O + Tryptophanyl-Glycyl-Leucine = L-Tryptophan + Glycylleucine
- VMH: L-tryptophan + Glycylleucine => Water + Tryptophanyl-Glycyl-Leucine

Names: Metabolism (Formation/Degradation) of TrpGlyLeu

Source identifiers: BiGG TRPGLYLEUr, VMH TRPGLYLEUr
MetaNetX MNXR163063
